# Menatetrenone (JP18/INN)
KEGG drug D00100
Also called: Vitamin K2 (TN)

[Properties]
  Formula: C31H40O2
  Exact mass: 444.3028
  Mol weight: 444.65

[Efficacy]
  Hemostatic, Osteoporosis agent

[Class]
  Blood modifier agent
  DG02016  Hemostatics
  DG02014  Blood coagulation accelerant
  DG01603  Vitamin K
  Musculo-skeletal system agent
  DG03232  Osteoporosis agent

[Classification]
  Anatomical Therapeutic Chemical (ATC) classification > M MUSCULO-SKELETAL SYSTEM > M05 DRUGS FOR TREATMENT OF BONE DISEASES > M05B DRUGS AFFECTING BONE STRUCTURE AND MINERALIZATION > M05BX Other drugs affecting bone structure and mineralization > M05BX08 Menatetrenone
  Therapeutic category of drugs in Japan > 3  Agents affecting metabolism > 31  Vitamins > 316  Vitamin K preparations > 3160  Vitamin K preparations
  Drug groups > Blood modifier agent > DG02016  Hemostatics > DG02014  Blood coagulation accelerant > DG01603  Vitamin K
  Drug groups > Musculo-skeletal system agent > DG03232  Osteoporosis agent
  Drug classes > Musculo-skeletal system agent > DG03232  Osteoporosis agent
  Drugs listed in the Japanese Pharmacopoeia > Chemicals

[Comment]
  Vitamin K
  Therapeutic category: 3160
  ATC code: M05BX08
  Product: D00100<JP>

[Cross-references]
  CAS: 863-61-6
  PubChem: 7847168
  PDB-CCD: 1L3[PDBj]
  LigandBox: D00100
  NIKKAJI: J3.341C
